Organism: Homo sapiens
Assembly: Heterotrimer

Components:
1. iron(3+) (CHEBI:29034), 1 copy
2. zinc(2+) (CHEBI:29105), 1 copy
3. calcium(2+) (CHEBI:29108), 8 copies
4. PPP3CB (Serine/threonine-protein phosphatase 2B catalytic subunit beta isoform, UniProt P16298), 1 copy
5. PPP3R2 (Calcineurin subunit B type 2, UniProt Q96LZ3), 1 copy
6. one of CALM1 (Calmodulin-1, UniProt P0DP23), CALM2 (Calmodulin-2, UniProt P0DP24), CALM3 (Calmodulin-3, UniProt P0DP25), 1 copy

EC: 3.1.3.16
Rhea reactions: RHEA:20629, RHEA:47004
Evidence: biological system reconstruction evidence based on inference from background scientific knowledge used in manual assertion (ECO:0005547)
References: PMID 11123943, PMID 8631904, PMID 18296442, PMID 15757646, PMID 27597899, PMID 22343722, PMID 17640527, PMID 9660947, PMID 22688515, PMID 11015619

Complex: Calcineurin-Calmodulin complex, beta-R2 variant
Complex Portal accession: CPX-1002
Also called: PP2BB-CANB2-CALM complex; CALM1:PPP3CB:PPP3R2; Protein phosphatase 3 complex; PP2B complex; Protein phosphatase 2B complex; CnA-CnB-Calm complex; CALM2:PPP3CB:PPP3R2; CALM3:PPP3CB:PPP3R2

A calcium-dependent, calmodulin-stimulated protein phosphatase complex that is activated by elevated cytoplasmic calcium ion concentrations. Important for many cellular activities such as homeostasis, angiogenesis, myogenesis, adipogenesis, osteogenesis, chondrocyte differentiation, cardiovascular system development, pancreatic beta-cell proliferation, hair follicle cell differentiation and remodeling, and activities of cells of the immune. Plays a pivotal role during nervous system development and in various functions of mature central and peripheral nervous system. Regulates the NFAT signaling cascade by binding to and dephosphorylating NFAT leading to nuclear translocation of this larger complex and increasing the DNA-binding affinity of the NFAT family of transcription factors. Calcineurin also promotes nuclear retention of NFAT by masking nuclear export signals (NES) and preventing NES-dependent nuclear export. Altered calcineurin-NFAT activation can mediate both neuroprotective and neurodegenerative signals and is linked to pathological features of neurodegenerative diseases such as amyotrophic lateral sclerosis, Huntingtons, Parkinsons, and Alzheimers diseases. Modulates Ca2+-dependent inactivation (CDI) of voltage-gated L-type Ca2+ channels. CDI is initiated by Ca2+ binding to channel-associated calmodulin and subsequent activation of calcineurin, which is targeted to L channels by the A-kinase-anchoring protein AKAP5 (CPX-674). Channel activity is activated by phosphorylation of AKAP5-bound Protein Kinase A.

Properties: Calcineurin substrates share a recognition sequence of the formula PxIxIT. At low calcium concentrations, the catalytic subunit (CnA) PPP3CA exists in an inactive state, where the autoinhibitory domain (AID) binds to the active-site cleft of the catalytic domain. Upon an increase in calcium concentration the regulatory subunits Calcineurin B (PPP3R1) and Calmodulin each bind four calcium ions causing a conformational change of the regulatory domain of CnA which leads to activation of the phosphatase.

Gene Ontology: calmodulin-dependent protein phosphatase activity (GO:0033192); cytosol (GO:0005829); negative regulation of calcium ion import across plasma membrane (GO:1905949); positive regulation of calcineurin-NFAT signaling cascade (GO:0070886); calcineurin complex (GO:0005955)